Bleomycin A2 (cpd04210) in ModelSEED biochemistry

formula C55H85N17O21S3, charge 2, mass 1414.0; SMILES Cc1c(C(=O)N[C@H](C(=O)N[C@H](C)[C@@H](O)[C@H](C)C(=O)N[C@H](C(=O)NCCc2nc(-c3nc(C(=O)NCCC[S+](C)C)cs3)cs2)[C@@H](C)O)[C@@H](O[C@@H]2O[C@@H](CO)[C@@H](O)[C@H](O)[C@@H]2O[C@H]2O[C@H](CO)[C@@H](O)[C@H](OC(N)=O)[C@@H]2O)c2cnc[nH]2)nc([C@H](CC(N)=O)NC[C@H]([NH3+])C(N)=O)[n-]c1=[NH2+]; InChIKey OYVAGSVQBOHSSS-UAPAGMARSA-P

KEGG C06854; MetaCyc CPD-13136

Formed in:
- H2O [inside] + ATP [inside] + Bleomycin A2 [inside] => ADP [inside] + Phosphate [inside] + H+ [inside] + Bleomycin A2 [outside] (rxn18741, EC 3.6.3.44)
Consumed in:
- H2O + Bleomycin A2 <=> NH3 + deamido-bleomycin A2 (rxn59662)